SynGO synapse annotation of Avp
GO-CAM causal activity model. Organism: Rattus norvegicus.
Rationale: Figure 4A: Immunoelectron microscopy demonstrates AVP immunoreaction localised on DCV ( represented by white thin arrows) inside the axon terminals (AT) onto dendrites (dend) of a habenular neuron. Asterisks mark the docked DCVs containing AVP. Figure 4B: A postsynaptic dendritic shaft from CA3 pyramidal the neuron of ventral hippocampus receives a presynaptic innervation from a large diameter AT containing dense-core vesicles (dcv) that are AVP positive. The paper does not comment on antibody specificity tests, however, it mentions that non-specific antibody binding was blocked with 20% NSS in TBS for 1 h after incubation with primary rabbit anti-AVP antibody. (PMID: 23085097). Experimental description: Adult male Wistar rats were used for immuno EM labelling of AVP in habenular neurons from the thalamus and CA3 pyramidal neurons from hippocampal slices.

Annotated activities:
1. activity of Avp [electron microscopy, immunodetection assay: PMID 30519837]
   occurs in: neuronal dense core vesicle (part of hippocampal formation) [PMID 30519837]
2. activity of Avp [electron microscopy, immunodetection assay: PMID 30519837]
   occurs in: neuronal dense core vesicle (part of dorsal plus ventral thalamus) [PMID 30519837]

Gene products: Avp